AP-5 complex subunit mu-1
KEGG ortholog K19023
Symbol: AP5M1, MUDENG

Pathways
- Lysosome (map04142)

Genes in model organisms
- Homo sapiens (human): AP5M1
- Arabidopsis thaliana (thale cress): AT2G20790
- Rattus norvegicus (rat): Ap5m1
- Danio rerio (zebrafish): ap5m1
- Oryza sativa japonica (Japanese rice): 4352391
